Pathway: glycogen biosynthesis
Organism: Rhizobium etli (strain ATCC 51251 / DSM 11541 / JCM 21823 / NBRC 15573 / CFN 42)

Class: Glycan biosynthesis

Member: Glycogen synthase, gene glgA (RHE_CH03596), UniProt Q2K485, EC 2.4.1.21
  [(1->4)-alpha-D-glucosyl](n) + ADP-alpha-D-glucose = [(1->4)-alpha-D-glucosyl](n+1) + ADP + H(+) [RHEA:18189]
  Evidence for the pathway: by sequence model
Member: 1,4-alpha-glucan branching enzyme GlgB 1, gene glgB1 (RHE_CH03594), UniProt Q2K487, EC 2.4.1.18
  Transfers a segment of a (1->4)-alpha-D-glucan chain to a primary hydroxy group in a similar glucan chain.
  Evidence for the pathway: by sequence model
Member: 1,4-alpha-glucan branching enzyme GlgB 2, gene glgB2 (RHE_PF00275), UniProt Q2JZ21, EC 2.4.1.18
  Transfers a segment of a (1->4)-alpha-D-glucan chain to a primary hydroxy group in a similar glucan chain.
  Evidence for the pathway: by sequence model
Member: Glucose-1-phosphate adenylyltransferase, gene glgC (RHE_CH03595), UniProt Q2K486, EC 2.7.7.27
  alpha-D-glucose 1-phosphate + ATP + H(+) = ADP-alpha-D-glucose + diphosphate [RHEA:12120]
  Evidence for the pathway: by sequence model
